Viridiplantae: enzymatic reactions outside pathways, EC 5.5

Source: PlantCyc

Reactions:
- a chalcone => a flavanone (EC 5.5.1.6; CHALCONE-ISOMERASE-RXN)
   enzyme: chalcone isomerase [Lotus japonicus], encoded by Lj5g0014981, Lj1g0023491, Lj5g0014128, Lj5g0021768, Lj3g0020060, Lj1g0003544, Lj5g0004759, Lj5g0007558
- all-trans neurosporene => β-zeacarotene (EC 5.5.1.19; RXN-8038)
   enzyme: neurosporene β-cyclase [Solanum lycopersicum], encoded by CrtL-b; evidence: PMID 8624411, 10205893. Note: The lycopene β-cyclase found in tomato is encoded by the CrtL-b gene which was isolated from tomato leaves. The gene was recombinantly expressed in Escherichia coli and shown to encode a protein able to add a β ring at each end of all-trans-lycopene to form all-trans-β-carotene (and the intermediate: γ-carotene). Additionally, the enzyme was shown to catalyze the formation of β-zeacarotene from all-trans neurosporene. When the gene was coexpressed in Escherichia coli with constructs containing the tomato gene CrtL-e encoding the lycopene ε-cyclase, variable amounts (depending on the constructs used) of α-carotene were obtained, showing that the same lycopene β-cyclase could be used in the formation of β-carotene and α-carotene.
